dimethylarsinous acid
Homo sapiens, Comparative Toxicogenomics Database, MeSH C472511

Dimethylarsinous acid results in increased expression of mRNA:
- ABHD2, ADAM12, ADAMTS6, AFF4, AKR1C1, ANXA1, ANXA10, ASNS, ASPH, CDK16, CEBPB, CLDN14, CTH, CXCL2, CXCL3, CXCL8, DDIT3, DDX3X, DHRS2, DNAJA4, DNAJB9, DUSP5, ERN1, ERO1B, FA2H, FGD6, FKBP4, FOSB, FOSL2, GDF15, GPAT3, HBEGF, HERPUD1, HSPA13, HSPB1, HYOU1, IKZF5, IL1A, IL6, ILRUN, JMY, KPNA4, LINC01537, MMP1, MYO1B, MYZAP, NAMPT, NAPA, NAV2, NOLC1, NXF1, OSBP, PHLDA1, PLAUR, PTGS1, RASD1, RCAN1, RELN, RHBDD2, RIOK3, RND3, S100P, SAMD8, SAR1A, SDE2, SERPINB2, SESN2, SLC12A6, SLC3A2, SLC41A2, SLC7A11, SLFN5, SLIT2, SPATA2, SPSB1, STC1, STC2, THBD, TMED2, TMEM158, TNF, TRIO, TUBGCP3, USP36, VLDLR, ZNF581, ZNF827 (PMID 23487506)
- ALDH2, ANKRD1, ANOS1, APOBEC3B, COL1A1, DEPDC1, EDN1, H1-5, H2AC8, H2BC13, H2BC14, H2BC3, H3C1, HMMR, IL24, ITGB3, KRT34, KRT75, LCP1, MMP10, MMP9, PDCD1LG2, PTGS2, SERPINB7, TAGLN, VGLL3 (PMID 23876855)
- ALDH1A3, CD44, CDKN1A, CLU, CRYAB, CXCL14, CYP1A1, FN1, FTL, GSTM3, IFIT1, IFIT3, NQO1, OAS1, RHOD, RRM2B, SKP1, SOD1, STAT1, TAP1, TIGAR, TNFRSF10B, TP53INP1, UGT1A6 (PMID 20886546)
- CCND1, DUSP1, GTSE1, HMOX1, SKP2, SOD2, TGFB2, TLR4, ZCCHC2 (PMID 19945496)
- CYP3A4, NR1I2, RXRA (PMID 19084030)
- IL1R2 (PMID 16507463)

Dimethylarsinous acid results in decreased expression of mRNA:
- ACSS2, AHNAK2, AKT3, ARL15, ARL4C, BAIAP2-DT, BLACAT1, C2orf68, CALD1, CAMK2N1, CAMK4, CAV2, CCDC9B, CCND1, CD109, CEP78, COL13A1, COL4A1, COL4A2, CREB1, CTNNBIP1, CYGB, DDX17, DPM3, ELFN2, ELOVL6, MIMS2, FER, FGFBP1, FHOD3, FN1, GATD1, HOOK3, HTRA1, IER5L, IQGAP1, KIRREL1, KLRK1-AS1, KRT15, KRT19, LIMCH1, LTBP2, MAN2A2, MLPH, PCGF2, PDK3, PLEKHH2, PLPP4, PMEPA1, PNISR, PPL, PPP2R5E, PRSS12, PRSS23, PSMD11, QPRT, S100A2, SCD, SCNN1A, SEC14L1, SLC26A2, SOX9, SPTSSA, SRSF11, TACSTD2, THBS2, TMEM44, TMEM80, TRIM22, UACA, WASL, WDR72, ZBED5-AS1 (PMID 23487506)
- ALOX5AP, CCL2, CCNA1, CEBPB, COL1A1, DDIT3, FGFR1, GATA6, GJA1, HBEGF, HIF1A, IGFBP5, ITGB3, MMP2, MYLK, NSF, NUP88, ODC1, PRKCA, PSMA3, RPUSD4, SMAD7, TCF12, THBS1, TMEM50B, TXNDC17 (PMID 16507463)
- BHLHE41, CA9, CASP14, CDH6, EGR1, ETV1, FOS, H2BC21, IFI44, IFI44L, IFIT1, IFIT2, MX1, PTPRZ1, S100A8, SLITRK6, SULT1B1, TFCP2L1, VCAN (PMID 23876855)
- CDK4, FEN1, HMGB1, NRG1, POLE2 (PMID 20886546)
- CDKN2B, IL1A (PMID 19945496)

Dimethylarsinous acid affects the expression of mRNA:
- CASP1, DAPK1, STRN3, XAF1 (PMID 20886546)

Dimethylarsinous acid results in decreased activity of protein:
- PTPN1, PTPRC (PMID 22771847)
- PARP1 (PMID 17011244)

Dimethylarsinous acid results in increased expression of protein:
- BCL2 (PMID 30262279)
- CYP3A4 (PMID 19084030)

Dimethylarsinous acid results in increased activity of protein:
- CASP9 (PMID 30262279)
- CYP3A4 (PMID 19084030)

Dimethylarsinous acid results in increased secretion of protein:
- CXCL8, TNF (PMID 24140498)

Dimethylarsinous acid affects the localization of protein:
- AURKB (PMID 19716834)

Dimethylarsinous acid affects the activity of protein:
- CAT (PMID 23353816)

Dimethylarsinous acid binds to protein:
- PTPN1 (PMID 22771847)

Interactions in context:
- ABCC1 protein results in decreased susceptibility to dimethylarsinous acid (PMID 29752257)
- [AS3MT gene SNP affects the susceptibility to Arsenic] which affects the abundance of dimethylarsinous acid (PMID 29859237)
- [AS3MT protein binds to and results in increased methylation of arsenite] which results in increased chemical synthesis of dimethylarsinous acid (PMID 25349987)
- [AS3MT protein polymorphism results in increased metabolism of arsenite] which results in increased chemical synthesis of dimethylarsinous acid (PMID 22868225)
- [AS3MT protein polymorphism results in increased metabolism of monomethylarsonic acid] which results in increased chemical synthesis of dimethylarsinous acid (PMID 22868225)
- AS3MT protein results in increased chemical synthesis of dimethylarsinous acid (PMID 22955273, 25349987)
- [AS3MT protein results in increased metabolism of arsenite] which results in increased chemical synthesis of dimethylarsinous acid (PMID 22868225)
- [AS3MT protein results in increased metabolism of monomethylarsonic acid] which results in increased chemical synthesis of dimethylarsinous acid (PMID 22868225)
- [AS3MT protein results in increased methylation of arsenite] which results in increased chemical synthesis of dimethylarsinous acid (PMID 25194983)
- [AS3MT protein results in increased methylation of monomethylarsonous acid] which results in increased chemical synthesis of dimethylarsinous acid (PMID 25194983)
- Cysteine promotes the reaction [AS3MT protein results in increased chemical synthesis of dimethylarsinous acid] (PMID 22955273)
- Glutathione promotes the reaction [[AS3MT protein polymorphism results in increased metabolism of arsenite] which results in increased chemical synthesis of dimethylarsinous acid] (PMID 22868225)
- Glutathione promotes the reaction [AS3MT protein results in increased chemical synthesis of dimethylarsinous acid] (PMID 22955273)
- tris(2-carboxyethyl)phosphine promotes the reaction [AS3MT protein results in increased chemical synthesis of dimethylarsinous acid] (PMID 22955273)
- Unithiol inhibits the reaction [[AS3MT protein results in increased methylation of arsenite] which results in increased chemical synthesis of dimethylarsinous acid] (PMID 25194983)
- Unithiol inhibits the reaction [[AS3MT protein results in increased methylation of monomethylarsonous acid] which results in increased chemical synthesis of dimethylarsinous acid] (PMID 25194983)
- dimethylarsinous acid affects the expression of and affects the cleavage of BAX protein (PMID 30262279)
- Acetylcysteine inhibits the reaction [[monomethylarsonous acid co-treated with dimethylarsinous acid co-treated with Arsenic Trioxide] results in increased cleavage of CASP3 protein] (PMID 29774349)
- benzyloxycarbonyl-valyl-alanyl-aspartic acid analog inhibits the reaction [[monomethylarsonous acid co-treated with dimethylarsinous acid co-treated with Arsenic Trioxide] results in increased cleavage of CASP3 protein] (PMID 29774349)
- [monomethylarsonous acid co-treated with dimethylarsinous acid co-treated with Arsenic Trioxide] results in increased activity of and results in increased cleavage of CASP3 protein (PMID 29774349)
- Lipopolysaccharides promotes the reaction [dimethylarsinous acid results in increased secretion of CXCL8 protein] (PMID 24140498)
- [HEMK2 protein results in increased metabolism of monomethylarsonous acid] which results in increased chemical synthesis of dimethylarsinous acid (PMID 21193388)
- [dimethylarsinous acid co-treated with Lipopolysaccharides] results in increased secretion of IL6 protein (PMID 24140498)
- Acetylcysteine inhibits the reaction [[monomethylarsonous acid co-treated with dimethylarsinous acid co-treated with Arsenic Trioxide] results in increased cleavage of PARP1 protein] (PMID 29774349)
- benzyloxycarbonyl-valyl-alanyl-aspartic acid analog inhibits the reaction [[monomethylarsonous acid co-treated with dimethylarsinous acid co-treated with Arsenic Trioxide] results in increased cleavage of PARP1 protein] (PMID 29774349)
- dimethylarsinous acid inhibits the reaction [Hydrogen Peroxide results in increased activity of PARP1 protein] (PMID 17011244)
- [monomethylarsonous acid co-treated with dimethylarsinous acid co-treated with Arsenic Trioxide] results in increased cleavage of PARP1 protein (PMID 29774349)
- [monomethylarsonous acid co-treated with dimethylarsinous acid co-treated with Arsenic Trioxide] results in increased degradation of PML protein (PMID 29774349)
- [monomethylarsonous acid co-treated with dimethylarsinous acid co-treated with Arsenic Trioxide] results in increased expression of PRAM1 protein (PMID 29774349)
- [monomethylarsonous acid co-treated with dimethylarsinous acid co-treated with Arsenic Trioxide] results in increased localization of SUMO1 protein (PMID 29774349)
- Lipopolysaccharides inhibits the reaction [dimethylarsinous acid results in increased expression of TNF mRNA] (PMID 24140498)
- Lipopolysaccharides inhibits the reaction [dimethylarsinous acid results in increased secretion of TNF protein] (PMID 24140498)

Effects on cell and tissue processes:
- dimethylarsinous acid results in increased apoptotic process, in Liver, Stem Cells, Cell Line (PMID 30262279)
- [monomethylarsonous acid co-treated with dimethylarsinous acid co-treated with Arsenic Trioxide] results in increased apoptotic process, in Blood, Cell Line, Tumor (PMID 29774349)
- Buthionine Sulfoximine promotes the reaction [dimethylarsinous acid results in increased cell death], in Liver, Stem Cells, Cell Line (PMID 30262279)
- dimethylarsinous acid results in increased cell death, in Liver, Stem Cells, Cell Line (PMID 30262279)
- [Dimethyl Sulfoxide results in increased cell differentiation] inhibits the reaction [dimethylarsinous acid results in increased cell death], in Liver, Stem Cells, Cell Line (PMID 30262279)
- Ketoconazole affects the reaction [dimethylarsinous acid results in increased cell death], in Liver, Stem Cells, Cell Line (PMID 30262279)
- [monomethylarsonous acid co-treated with dimethylarsinous acid co-treated with Arsenic Trioxide] results in increased cell differentiation, in Blood, Cell Line, Tumor (PMID 29774349)
- dimethylarsinous acid results in increased cellular response to DNA damage stimulus, in Liver, Stem Cells, Cell Line (PMID 30262279)
- Buthionine Sulfoximine affects the reaction [dimethylarsinous acid results in increased cysteine-type endopeptidase activity involved in apoptotic process], in Liver, Stem Cells, Cell Line (PMID 30262279)
- dimethylarsinous acid results in increased cysteine-type endopeptidase activity involved in apoptotic process, in Liver, Stem Cells, Cell Line (PMID 30262279)
- [monomethylarsonous acid co-treated with dimethylarsinous acid co-treated with Arsenic Trioxide] results in increased PML body, in Blood, Cell Line, Tumor (PMID 29774349)
- [monomethylarsonous acid co-treated with dimethylarsinous acid co-treated with Arsenic Trioxide] results in increased reactive oxygen species biosynthetic process, in Blood, Cell Line, Tumor (PMID 29774349)
- [[Unithiol affects xenobiotic metabolic process] which results in decreased methylation of arsenite] which results in decreased chemical synthesis of dimethylarsinous acid, in Hep G2 Cells (PMID 25194983)
- [Unithiol affects xenobiotic metabolic process] which results in increased secretion of dimethylarsinous acid, in Hep G2 Cells (PMID 25194983)
- [Unithiol results in decreased xenobiotic metabolic process] which results in increased secretion of dimethylarsinous acid, in Hep G2 Cells (PMID 25194983)
